Tulp4: innate immunity interactions
Curated in InnateDB. Organism: Mus musculus.

Tulp4 interacts with Tal1 (physical association; Tulp4 dna). chromatin immunoprecipitation assay, hematopoietic progenitor cell, hematopoietic cell line, PMID 19346495